NKAIN3
Organism: Homo sapiens
Identifier: Q8N8D7
Protein name: Sodium/potassium-transporting ATPase subunit beta-1-interacting protein 3

Regulation collected from pathway and interaction resources:
1. AR (Androgen receptor) regulates transcription of NKAIN3 [HTRIdb; PMID 20610535]
2. Small molecules without a cited paper, each acts on NKAIN3: 5978 [CancerDrugsDB]

Intercellular roles and location: cell surface, plasma membrane, transmembrane, transporter